EPHA2 (EPH receptor A2)
Signalling relations curated in SPIKE. Organism: Homo sapiens.

Member of: RTKs (family)
Upstream: TP53 activates (+) EPHA2 by transcription regulation. Automated transfer [Riley 2008, PMID 18431400]
Interacts with: EGFR (Y2H) [PMID 17145710]; EFNA1 (IP) [PMID 19573808]